3-Hydroxy-L-kynurenine (cpd02065) in ModelSEED biochemistry

formula C10H12N2O4, charge 0, mass 224.0; SMILES Nc1c(O)cccc1C(=O)C[C@H]([NH3+])C(=O)[O-]; InChIKey VCKPUUFAIGNJHC-LURJTMIESA-N

KEGG C03227; BiGG hLkynr

Formed in:
- NADPH + O2 + H+ + L-Kynurenine => H2O + NADP + 3-Hydroxy-L-kynurenine (rxn01438, EC 1.14.13.9)
Consumed in:
- H2O + 3-Hydroxy-L-kynurenine => L-Alanine + H+ + 3-Hydroxyanthranilate (rxn01930, EC 3.7.1.3)
- 2-Oxoglutarate + 3-Hydroxy-L-kynurenine <=> L-Glutamate + 4-(2-Amino-3-hydroxyphenyl)-2,4-dioxobutanoate (rxn02912, EC 2.6.1.7)
- H+ + 3-Hydroxy-L-kynurenine => CO2 + 3-Hydroxykynurenamine (rxn02913, EC 4.1.1.-)